P2rx7: innate immunity interactions
Curated in InnateDB. Organism: Mus musculus.

- Stat4 interacts with P2rx7 (transcriptional regulation; P2rx7 dna). chromatin immunoprecipitation array, CD4-positive helper T cell, PMID 19710469
- Tal1 interacts with P2rx7 (physical association; P2rx7 dna). chromatin immunoprecipitation assay, hematopoietic progenitor cell, hematopoietic cell line, PMID 19346495